Reaction: PMF [side 1] + 2 hydroxy 3 methyl butanoate [side 1] = PMF [side 2] + 2 hydroxy 3 methyl butanoate [side 2]
Mass and charge balanced. Transport between compartments.
Compounds:
- PMF (MNXM01; mnx:PMF), H, charge 1, SMILES [H+]
- 2 hydroxy 3 methyl butanoate (MNXM1091697; biggM:2h3mb)

The same reaction in each source database:
- BiGG: H+ [extracellular] + 2 hydroxy 3 methyl butanoate [extracellular] = H+ [cytosol] + 2 hydroxy 3 methyl butanoate [cytosol]

Names: 2 hydroxy 3 methylbutanoate transport

Source identifiers: BiGG 2H3MBt
MetaNetX MNXR153860
